Organism: Vibrio cholerae O1 biovar eltor str. N16961
Source: RegPrecise 3
Regulator type: RNA regulatory element
Size: 1 genes in 1 operons
Method: comparative genomics reconstruction; positions are relative to the first gene's start codon

Regulated operons:
- btuB. Element: ACTATCAGCGCCAAG... at -246 (score 104.8). Genes: btuB (VC0156): Outer membrane vitamin B12 receptor BtuB.

Regulon: Cobalamin regulon
Biological process: Cobalamin biosynthesis
Effector: Adenosylcobalamin
Regulator family: RF00174
Regulog: Cobalamin - Vibrionales
